# sodium-coupled neutral amino acid transporter 2
Class: transporter
Family: System A-like transporters
Genes: human SLC38A2; mouse Slc38a2; rat Slc38a2

Ligands:
[14C]alanine (non-selective; human)
[3H]alanine (non-selective; human)